Reaction: NADH (MNXM10) + H(+) (MNXM1) + estrone (MNXM734122) = 17alpha-estradiol (MNXM732972) + NAD(+) (MNXM8)
Mass and charge balanced.
Compounds:
- NADH (MNXM10; chebi:57945), C21H27N7O14P2, charge -2, SMILES NC(=O)C1=CN([C@@H]2O[C@H](COP(=O)([O-])OP(=O)([O-])OC[C@H]3O[C@@H](N4C=NC5=C4N=CN=C5N)[C@H](O)[C@@H]3O)[C@@H](O)[C@H]2O)C=CC1
- H(+) (MNXM1; mnx:PROTON), H, charge 1, SMILES [H+]
- estrone (MNXM734122; chebi:17263), C18H22O2, charge 0, SMILES C[C@]12CC[C@@H]3C4=C(C=C(O)C=C4)CC[C@H]3[C@@H]1CCC2=O
- 17alpha-estradiol (MNXM732972; chebi:17160), C18H24O2, charge 0, SMILES C[C@]12CC[C@@H]3C4=C(C=C(O)C=C4)CC[C@H]3[C@@H]1CC[C@H]2O
- NAD(+) (MNXM8; chebi:57540), C21H26N7O14P2, charge -1, SMILES NC(=O)C1=CC=C[N+]([C@@H]2O[C@H](COP(=O)([O-])OP(=O)([O-])OC[C@H]3O[C@@H](N4C=NC5=C4N=CN=C5N)[C@H](O)[C@@H]3O)[C@@H](O)[C@H]2O)=C1

The same reaction in each source database:
- KEGG: Estradiol-17alpha + NAD+ <=> Estrone + NADH + H+
- Rhea: 17alpha-estradiol + NAD(+) = estrone + NADH + H(+)
- ModelSEED: NAD + 17alpha-Estradiol = NADH + H+ + Estrone

Names: estradiol-17alpha:NAD+ 17-oxidoreductase; Estradiol-17alpha:NAD+ 17-oxidoreductase; 17alpha-estradiol dehydrogenase; 17alpha-hydroxy steroid dehydrogenase; 17alpha-hydroxy steroid oxidoreductase; 17alpha-hydroxysteroid oxidoreductase; 17alpha-hydroxysteroid:NAD(P)+ 17-oxidoreductase; R02347; estradiol 17alpha-dehydrogenase; estradiol 17alpha-oxidoreductase
EC numbers: 1.1.1.148 (estradiol 17alpha-dehydrogenase)
Source identifiers: KEGG R02347, Rhea 16701, ModelSEED rxn01688
MetaNetX MNXR107455
